PTBP2 (Homo sapiens): relations recorded in Comparative Toxicogenomics Database
This database curates links between chemicals and genes. Its gene-to-gene pairs are inferred by rule, often only because both genes are linked to the same chemical, so the cited papers may not show a direct effect.

PTBP2 has its expression controlled by FGF2 [PMID 37664457]; INS [PMID 28628672]; NOG [PMID 27188386].
PTBP2 is affected by 3-isobutyl-1-methyl-7H-xanthine [PMID 28628672]; 4,4'-sulfonyldiphenol [PMID 30616060]; Cuprizon [PMID 34122009]; Gold [PMID 25523186]; N(alpha)-methyl-L-tryptophan [PMID 31054353]; Nicotine [PMID 16949557]; aristolochic acid A [PMID 33212167]; atrazine [PMID 22378314]; bisphenol A [PMID 28628672, 31601247]; cisplatin [PMID 27392435]; cyclosporin A [PMID 27989131]; dexamethasone [PMID 28628672]; diethylstilbestrol [PMID 36621641]; dorsomorphin [PMID 27188386]; doxorubicin [PMID 29803840]; indometacin [PMID 28628672]; levonorgestrel [PMID 19074003]; methyl methanesulfonate [PMID 23649840]; methylmercury chloride [PMID 28001369]; mifepristone [PMID 17584828]; obeticholic acid [PMID 27939613]; phenylmercury acetate [PMID 26272509, 27188386]; quercetin [PMID 21632981]; ribonucleotide; sunitinib [PMID 31533062].
PTBP2 is affected by temozolomide [PMID 31758290]; tert-butyl hydroperoxide [PMID 15336504]; testosterone [PMID 33359661]; testosterone undecanoate [PMID 19074003]; thimerosal [PMID 27188386]; tris(2-butoxyethyl) phosphate [PMID 29024780]; valproic acid [PMID 15901671, 17963808, 23179753, 24849673, 24935251, 25979313 and 3 more].